PLCγ1
Class: enzyme
Family: Phosphoinositide-specific phospholipase C
Genes: human PLCG1; mouse Plcg1; rat Plcg1

Ligands:
1. compound 5 [PMID: 10869194] (inhibitor, inhibition; pIC50 5.0; bovine; PMID 10869194)

Rank order of potency: PIP3 (Human)